Equation: L-homocysteine + H2O = 2-oxobutanoate + hydrogen sulfide + NH4(+) + H(+)
Left side:
- L-homocysteine [L-homocysteine zwitterion]: CHEBI:58199; formula C4H9NO2S, charge 0; SMILES [NH3+][C@@H](CCS)C(=O)[O-]
- H2O [water]: CHEBI:15377; formula H2O, charge 0; SMILES O
Right side:
- 2-oxobutanoate: CHEBI:16763; formula C4H5O3, charge -1; SMILES CCC(=O)C(=O)[O-]
- hydrogen sulfide [hydrosulfide]: CHEBI:29919; formula HS, charge -1; SMILES [SH-]
- NH4(+) [ammonium]: CHEBI:28938; formula H4N, charge 1; SMILES [NH4+]
- H(+) [hydron]: CHEBI:15378; formula H, charge 1; SMILES [H+]
Reaction SMILES (left to right): [NH3+][C@@H](CCS)C(=O)[O-].[H]O[H]>>CCC(=O)C(=O)[O-].[H][S-].[H][N+]([H])([H])[H].[H+]
Status: approved, chemically balanced.

Enzymes curated in Swiss-Prot (15 proteins, 15 organisms):
- Bacillus subtilis (strain 168): mccB (O05394; experimental; PMID:17056751)
- Brevibacterium aurantiacum: BAUR9175_03070 (A0A2H1K3G9; physiological direction left-to-right; experimental; PMID:30940696, PMID:9726878)
- Fusobacterium nucleatum subsp. polymorphum (Fusobacterium polymorphum): mgl (Q8L0X4; experimental; PMID:12123816)
- Homo sapiens (Human): CTH (P32929; physiological direction left-to-right; experimental; PMID:18476726, PMID:19261609)
- Pseudomonas putida (Arthrobacter siderocapsulatus): mdeA (P13254; experimental; PMID:22785484, PMID:6742420)
- Streptomyces avermitilis (strain ATCC 31267 / DSM 46492 / JCM 5070 / NBRC 14893 / NCIMB 12804 / NRRL 8165 / MA-4680): mgl (Q826W3; experimental; PMID:25817696)
- Treponema denticola (strain ATCC 35405 / DSM 14222 / CIP 103919 / JCM 8153 / KCTC 15104): megL (Q73KL7; experimental; PMID:15845368)
- Brevibacterium picturae (Brevibacterium sandarakinum): SAMN04489751_4033 (A0A1H1YBL2; physiological direction left-to-right; by similarity)
- Dictyostelium discoideum (Social amoeba): cysA (Q55DV9; physiological direction left-to-right; by similarity)
- Fusobacterium nucleatum subsp. nucleatum (strain ATCC 25586 / DSM 15643 / BCRC 10681 / CIP 101130 / JCM 8532 / KCTC 2640 / LMG 13131 / VPI 4355): FN1419 (Q8RDT4; by similarity)
- Macaca fascicularis (Crab-eating macaque) (Cynomolgus monkey): CTH (Q60HG7; physiological direction left-to-right; by similarity)
- Mus musculus (Mouse): Cth (Q8VCN5; physiological direction left-to-right; by similarity)
- Porphyromonas gingivalis (strain ATCC BAA-308 / W83): mgl (Q7MX71; by similarity)
- Rattus norvegicus (Rat): Cth (P18757; physiological direction left-to-right; by similarity)
- Sus scrofa (Pig): CTH (Q19QT7; physiological direction left-to-right; by similarity)

Literature: PMID:17056751, PMID:19261609, PMID:22785484, PMID:15845368, PMID:14917685, PMID:12123816, PMID:6742420

Enzyme classification: EC 4.4.1.2, homocysteine desulfhydrase
Gene Ontology function: GO:0047982 homocysteine desulfhydrase activity
Cross-references: MetaCyc HOMOCYSTEINE-DESULFHYDRASE-RXN; Reactome R-HSA-1614631.4; KEGG R01283
Comment: Multi-step reaction: RHEA:43012 + RHEA:39967 + RHEA:39975.
Rhea entry RHEA:14501.
